Hydroxyzine
Mus musculus, Comparative Toxicogenomics Database, MeSH D006919

Hydroxyzine results in decreased expression of protein:
- Il4 (PMID 19672097)
